Organism: Escherichia coli O6:K15:H31 (strain 536 / UPEC)

Sub-pathway: (R)-lactate from methylglyoxal
Step 2 of 2: Hydroxyacylglutathione hydrolase, gene gloB (ECP_0218), UniProt Q0TLC5, EC 3.1.2.6
  an S-(2-hydroxyacyl)glutathione + H2O = a 2-hydroxy carboxylate + glutathione + H(+) [RHEA:21864]
  Cofactors: Zn(2+)
  Evidence for the pathway: by sequence model

Pathway: methylglyoxal degradation (secondary metabolite metabolism) in Escherichia coli O6:K15:H31 (strain 536 / UPEC).
